Oxosteroids (cpd27766) in ModelSEED biochemistry

formula C17H26O, charge 0; SMILES O=C1CCC2C1CCC1C3CCCCC3CCC21; InChIKey SCGILXXYXVPRAK-UHFFFAOYSA-N

Synonyms: a ketosteroid; an oxosteroid

MetaCyc Oxosteroids

Consumed in:
- NADPH + O2 + H+ + Oxosteroids => H2O + NADP + Steroid-Esters (rxn17085, EC 1.14.13.54)
- NADPH + O2 + H+ + Oxosteroids <=> H2O + NADP + Steryl-Esters (rxn59678)